One subsystem of OptFlux repository model iCyn731, a genome-scale metabolic model of an organism that the file does not name: 1 reaction and 1 gene.
The model file names no subsystems; reactions are grouped by the subsystem or pathway that their identifiers have in BiGG, VMH, KEGG or MetaCyc, so a group may be only a fragment of its pathway.

- Pyruvate + L-Aspartate4-semialdehyde -> 2 H2O + H+ + Dihydrodipicolinate in the cytosol. L-Aspartate-4-semialdehyde hydro-lyase (adding pyruvate and (EC 4.3.3.7), encoded by Cyan7425_4361.

Subsystem: L-lysine biosynthesis I